Class: transporter

Ligands:
WP814 (inhibitor, inhibition; pKi 7.2; human; PMID 9647783)
biricodar (inhibitor, inhibition; pIC50 5.3; human; PMID 11844674)
compound 14 [PMID: 30925062] (inhibitor, competitive; pIC50 5.3; human; PMID 30925062)

Target: ABCC1
Family: ABCC subfamily
Genes: human ABCC1; mouse Abcc1; rat Abcc1